MNXR157746: 1 4 alpha glucan branching enzyme glyg4n bglyg4n

Reaction: Branching glycogen 4 units = Glycogen 4 units linear glucan
Not balanced or not checked.

The same reaction in each source database:
- BiGG GLBRAN3 (1 4 alpha glucan branching enzyme glyg4n bglyg4n): Branching glycogen  4 units = Glycogen  4 units  linear glucan
- BiGG GLDBRAN3 (Glycogen debranching enzyme bglyg4n glyg4n): Glycogen  4 units  linear glucan = Branching glycogen  4 units
